Cadmium
Paracentrotus lividus, Comparative Toxicogenomics Database, MeSH D002104

Cadmium results in increased expression of mRNA:
- FKBP4, SM50 (PMID 26125595)

Cadmium affects the expression of mRNA:
- MSP130, SM30A (PMID 26125595)

Cadmium affects the expression of mRNA alternative form:
- ABCG1 (PMID 26125595)

Cadmium results in decreased expression of mRNA:
- MT4 (PMID 26125595)

Effects on cell and tissue processes:
- Cadmium results in increased nitric oxide biosynthetic process, in Ovary (PMID 26125595)
